Subunit: VEGFB
Organism: Homo sapiens

Complexes listed under this subunit:
- Vascular endothelial growth factor B complex: VEGFB x2 [ComplexPortal, PDB; PMID 18688235, 9751730, 14755292, 16616187; PDB:2C7W, PDB:2c7w]